# maltase-glucoamylase
KEGG ortholog K12047
Symbol: MGAM
EC: 3.2.1.20, 3.2.1.3

## Reactions catalysed
- Maltose + H2O <=> 2 D-Glucose (R00028)
- Sucrose + H2O <=> D-Fructose + D-Glucose (R00801)
- Sucrose + H2O <=> beta-D-Fructose + alpha-D-Glucose (R00802)
- Starch + H2O <=> D-Glucose + Starch (R01790)
- Dextrin + H2O <=> D-Glucose + Dextrin (R01791)
- Sucrose + H2O <=> D-Fructose + D-Glucose (R06087)
- Sucrose + H2O <=> beta-D-Fructose + alpha-D-Glucose (R06088)
- Starch(n+1) + H2O <=> alpha-D-Glucose + Starch(n) (R06199)

## Pathways
- Galactose metabolism (map00052)
- Starch and sucrose metabolism (map00500)
- Metabolic pathways (map01100)
- Biosynthesis of secondary metabolites (map01110)
- Carbohydrate digestion and absorption (map04973)

## Functional classification
- Enzymes > 3. Hydrolases > 3.2  Glycosylases > 3.2.1  Glycosidases, i.e. enzymes that hydrolyse O- and S-glycosyl compounds > 3.2.1.3  glucan 1,4-alpha-glucosidase
- Enzymes > 3. Hydrolases > 3.2  Glycosylases > 3.2.1  Glycosidases, i.e. enzymes that hydrolyse O- and S-glycosyl compounds > 3.2.1.20  alpha-glucosidase

## Genes in model organisms
- Homo sapiens (human): MGAM, MGAM2
- Mus musculus (house mouse): Mgam, Mgam2-ps
- Rattus norvegicus (rat): Mgam, Mgam2
- Danio rerio (zebrafish): si

## Cross-references
- GO: 0004558 0004339
- CAZy: GH31

## References
- Sim L et al. Human intestinal maltase-glucoamylase: crystal structure of the N-terminal catalytic subunit and basis of inhibition and substrate specificity. J Mol Biol 375:782-92 (2008) doi:10.1016/j.jmb.2007.10.069
